Reaction: Pyrene + Oxygen <=> Pyrene-4,5-oxide + H2O
KEGG reaction R09167

Equation
Pyrene + Oxygen <=> Pyrene-4,5-oxide + H2O

Compounds
  H2O (C00001, H2O)
  Oxygen (C00007, O2)
  Pyrene (C14335, C16H10)
  Pyrene-4,5-oxide (C18254, C16H10O)

Substrate-product pairs
  Pyrene / Pyrene-4,5-oxide (RC01444)

Pathways
  Polycyclic aromatic hydrocarbon degradation (map00624)
  Microbial metabolism in diverse environments (map01120)

Enzymes
  (EC 1.14.-.-)

Comment
  pyrene 4,5-monooxygenase
